barbamide biosynthetic gene cluster from Lyngbya majuscula (MIBiG BGC0000962)

Organism: Lyngbya majuscula (NCBI taxon 158786)
Biosynthetic class: NRPS, Type I; PKS, Type I
Locus: AF516145.1
Annotation: completeness complete, quality questionable.

Compounds
- barbamide: C20H23Cl3N2O2S, 460.0546 Da; SMILES CO\C(CC(C)C(Cl)(Cl)Cl)=C\C(=O)N(C)C(CC1=CC=CC=C1)C1=NC=CS1; database ids npatlas:NPA018714

Genes, in cluster order
- barA (AAN32974.1; 95 aa, + strand): BarA. predicted role: biosynthetic, additional; domain order PCP
- barB1 (AAN32975.1; 300 aa, + strand): BarB1. predicted role: biosynthetic, additional; domains PhyH
- barB2 (AAN32976.1; 297 aa, + strand): BarB2. predicted role: biosynthetic, additional; domains PhyH
- barC (AAN32977.1; 268 aa, + strand): BarC. predicted role: biosynthetic, additional; domain order Thioesterase
- barD (AAN32978.1; 517 aa, + strand): BarD. predicted role: biosynthetic, additional; domain order AMP-binding
- barE (AAN32979.1; 1706 aa, + strand): BarE. predicted role: biosynthetic; domain order CAL_domain - PCP - PKS_KS(Hybrid-KS) - PKS_AT
- barF (AAN32980.1; 504 aa, + strand): BarF. predicted role: biosynthetic, additional; domain order oMT - PKS_PP
- barG (AAN32981.1; 2887 aa, + strand): BarG. predicted role: biosynthetic; domain order Condensation_LCL - AMP-binding - nMT - PCP - Heterocyclization - AMP-binding - PCP - Thioesterase
- barH (AAN32982.1; 360 aa, + strand): BarH
- barI (AAN32983.1; 597 aa, - strand): BarI
- barJ (AAN32984.1; 489 aa, - strand): BarJ
- barK (AAN32985.1; 353 aa, - strand): BarK. predicted role: biosynthetic, additional; domains Glycos_transf_2

Assembly line
Module 1 on barD (NRPS type1): adenylation selecting (4S)-5,5,5-trichloroleucine [Activity assay]
Module 2 on barD (PKS modular): ketosynthase - acyltransferase
Module 3 on barG (NRPS type1): condensation (LCL) - adenylation selecting phenylalanine [Structure-based inference] - methyltransferase
Module 4 on barG (NRPS type1): condensation (LCL) - adenylation selecting cysteine [Activity assay]

References: PMID 12383521